MNXR96024: R group artificial flux

Reaction: 4 (8Z,11Z,14Z,17Z)-eicosatetraenoyl-CoA (MNXM1104574) [side 1] + 8 FADH2 (MNXM1105762) [side 2] + CoA (MNXM727276) [side 2] + 8 NADPH (MNXM738702) [side 2] = 8 FAD (MNXM1364149) [side 2] + 5 R group 5 Coenzyme A (MNXM162709) [side 1] + 8 NADP(+) (MNXM5) [side 2]
Not balanced or not checked. Transport between compartments.
Compounds:
- (8Z,11Z,14Z,17Z)-eicosatetraenoyl-CoA (MNXM1104574; chebi:74265), C41H62N7O17P3S, charge -4, SMILES CC/C=C\C/C=C\C/C=C\C/C=C\CCCCCCC(=O)SCCNC(=O)CCNC(=O)[C@H](O)C(C)(C)COP(=O)([O-])OP(=O)([O-])OC[C@H]1O[C@@H](N2C=NC3=C2N=CN=C3N)[C@H](O)[C@@H]1OP(=O)([O-])[O-]
- FADH2 (MNXM1105762; chebi:58307), C27H33N9O15P2, charge -2, SMILES CC1=CC2=C(C=C1C)N(C[C@H](O)[C@H](O)[C@H](O)COP(=O)([O-])OP(=O)([O-])OC[C@H]1O[C@@H](N3C=NC4=C3N=CN=C4N)[C@H](O)[C@@H]1O)C1=C(N2)C(=O)NC(=O)N1
- CoA (MNXM727276; chebi:57287), C21H32N7O16P3S, charge -4, SMILES CC(C)(COP(=O)([O-])OP(=O)([O-])OC[C@H]1O[C@@H](N2C=NC3=C2N=CN=C3N)[C@H](O)[C@@H]1OP(=O)([O-])[O-])[C@@H](O)C(=O)NCCC(=O)NCCS
- NADPH (MNXM738702; chebi:57783), C21H26N7O17P3, charge -4, SMILES NC(=O)C1=CN([C@@H]2O[C@H](COP(=O)([O-])OP(=O)([O-])OC[C@H]3O[C@@H](N4C=NC5=C4N=CN=C5N)[C@H](OP(=O)([O-])[O-])[C@@H]3O)[C@@H](O)[C@H]2O)C=CC1
- FAD (MNXM1364149; chebi:57692), C27H33N9O15P2, charge 0, SMILES CC1=CC2=C(C=C1C)N(C[C@H](O)[C@H](O)[C@H](O)COP(=O)(O)OP(=O)(O)OC[C@H]1O[C@@H](N3C=NC4=C3N=CN=C4N)[C@H](O)[C@@H]1O)C1=NC(=O)NC(=O)C1=N2
- R group 5 Coenzyme A (MNXM162709; biggM:R5coa_cho)
- NADP(+) (MNXM5; chebi:58349), C21H25N7O17P3, charge -3, SMILES NC(=O)C1=CC=C[N+]([C@@H]2O[C@H](COP(=O)([O-])OP(=O)([O-])OC[C@H]3O[C@@H](N4C=NC5=C4N=CN=C5N)[C@H](OP(=O)([O-])[O-])[C@@H]3O)[C@@H](O)[C@H]2O)=C1

The same reaction in each source database:
- BiGG ARTFR53_cho (R group artificial flux): 2 Flavin adenine dinucleotide oxidized [mitochondrion] + 2 Nicotinamide adenine dinucleotide phosphate [mitochondrion] + 1.25 R group 5 Coenzyme A [cytosol] = 0.25 Coenzyme A [mitochondrion] + 2 Flavin adenine dinucleotide reduced [mitochondrion] + 2 H+ [mitochondrion] + 2 Nicotinamide adenine dinucleotide phosphate - reduced [mitochondrion] + Eicosatetranoyl coenzyme A [cytosol]
